Pathway figure: TKI Era in Chronic Leukemias
Paper: The TKI Era in Chronic Leukemias. Danilo De Novellis, et al. Pharmaceutics. 2021 Dec;13(12):2201. PMC8709313, F1
Possible Homo sapiens genes, matched automatically to the figure's text: BCR, ABL1, JAK2, GRB2, MDM2, JUN, RAF1

Caption: BCR-ABL1 signaling pathway.
